Pathway figure: Interleukin-5 (IL-5) Therapy Prevents Allograft Rejection by Promoting CD4+CD25+ Ts2 Regulatory Cells That Are Antigen-Specific and Express IL-5 Receptor
Paper: Interleukin-5 (IL-5) Therapy Prevents Allograft Rejection by Promoting CD4+CD25+ Ts2 Regulatory Cells That Are Antigen-Specific and Express IL-5 Receptor. Bruce M. Hall, et al. Front Immunol. 2021;12:714838. PMC8667344, F1
Automatic matches of the figure's words to Homo sapiens gene names (unchecked): APC, GATA3, FOXP3, IL5RA, IRF4
Automatic matches of the figure's words to Mus musculus gene names (unchecked): Apc, Gata3, Foxp3, Il5ra, Ts2, Irf4

Caption: Pathways for activation of naïve CD4+CD25+Foxp3+Treg by Type-2 cytokines and alloantigen. We propose activation of naïve/resting thymic CD4+CD25+ Treg (tTreg) is driven by cytokines produced by activated effector T cells. The Type-2 cytokine and alloantigen activation pathway of tTreg parallels the activation of effector Th2 cells. Our hypothesis is based on the physiology of immune response. IL-4 is only produced by Th2 cells early in an immune response and late in the response IL-4 is replaced by other Th2 cytokines including IL-5 and IL-13. Our proposed model is that naïve T cells in the rejection response are activated to Th2 cells as well as Th1 cells. Th2 cells express transcription factor GATA-3 and produce Th2 cytokine IL-4 (Top row) in early stages of immune response. This IL-4 activates other naïve T cells to expand the immune response. In parallel, IL-4 also activates naïve/resting CD4+CD25+Foxp3+Treg (tTreg) in a polyclonal fashion and this activation does not require IL-2. tTreg express IL-4Rα and can recognize graft alloantigen in the presence of IL-4 get activated to alloantigen-specific Treg that are induced to express IL-5Rα, the specific receptor for IL-5 (Bottom row). We call these activated antigen-specific CD4+CD25+Foxp3+Treg Ts2 cells (, ). Ts2 cells diminish the immune response by inhibition of Th1 and Th17 cells promoting polarization to a Type 2 effector response (). A sustained Th2 response results in production of IL-5 from Th2 cells (GATA-3+), and diminished IL-4 production. In the second step of activation is IL-5 in presence of specific stimulating alloantigen promoting expansion of Ts2 (IL-5Rα+Foxp3+) to Th2-like Treg. Th2-like Treg express mRNA for Foxp3, Gata-3, Irf4 and Il5. Th2-like Treg do not express key markers of Th1-like Treg such as tbet, Ifng. Ifngr or Il12rb2. The presence of IL-4 during late stage of immune response inhibits induction of Th2-like Treg.
